Type: synthetic organic

Targets:
1. Carboxypeptidase A1 (pancreatic) [CPA1] (inhibitor, inhibition; pKi 6.5; human; PMID 18078750)
2. Neutral endopeptidase [MME] (inhibitor, inhibition; pKi 8.9; human; PMID 18078750)

Ligand: compound 1b [PMID: 18078750]